# (R,S)-2-(alpha-hydroxybenzyl)succinyl-CoA hydro-lyase
KEGG reaction R05599

Equation:
E-Phenylitaconyl-CoA + H2O <=> (2S)-[(R)-Hydroxy(phenyl)methyl]succinyl-CoA

Compounds:
  H2O (C00001, H2O)
  E-Phenylitaconyl-CoA (C09818, C32H44N7O19P3S)
  (2S)-[(R)-Hydroxy(phenyl)methyl]succinyl-CoA (C09819, C32H46N7O20P3S)

Substrate-product pairs:
  E-Phenylitaconyl-CoA / (2S)-[(R)-Hydroxy(phenyl)methyl]succinyl-CoA (RC01435)

Pathways:
  Toluene degradation (map00623)
  Metabolic pathways (map01100)
  Microbial metabolism in diverse environments (map01120)
  Degradation of aromatic compounds (map01220)

Modules:
  Toluene degradation, anaerobic, toluene => benzoyl-CoA (M00418)

Enzymes:
  (E)-benzylidenesuccinyl-CoA hydratase (EC 4.2.1.180)
  (EC 4.2.1.-)

Orthologs:
  (E)-benzylidenesuccinyl-CoA hydratase (bbsH, K07546)

Comment:
  BbsH

Cross-references:
  RHEA: 70230
